Left side:
- a ganglioside GP1c (d18:1(4E)) [α-Neu5Ac-(2→8)-α-Neu5Ac-(2→3)-β-Gal-(1→3)-β-GalNAc-(1→4)-[α-Neu5Ac-(2→8)-α-Neu5Ac-(2→8)-α-Neu5Ac-(2→3)]-β-Gal-(1→4)-β-Glc-(1↔1')-Cer(5−)]: CHEBI:87792; formula C100H159N7O63R, charge -5; SMILES *C(=O)N[C@@H](CO[C@@H]1O[C@H](CO)[C@@H](O[C@@H]2O[C@H](CO)[C@H](O[C@@H]3O[C@H](CO)[C@H](O)[C@H](O[C@@H]4O[C@H](CO)[C@H](O)[C@H](O[C@]5(C(=O)[O-])C[C@H](O)[C@@H](NC(C)=O)[C@H]([C@H](O)[C@@H](CO)O[C@]6(C(=O)[O-])C[C@H](O)[C@@H](NC(C)=O)[C@H]([C@H](O)[C@H](O)CO)O6)O5)[C@H]4O)[C@H]3NC(C)=O)[C@H](O[C@]3(C(=O)[O-])C[C@H](O)[C@@H](NC(C)=O)[C@H]([C@H](O)[C@@H](CO)O[C@]4(C(=O)[O-])C[C@H](O)[C@@H](NC(C)=O)[C@H]([C@H](O)[C@@H](CO)O[C@]5(C(=O)[O-])C[C@H](O)[C@@H](NC(C)=O)[C@H]([C@H](O)[C@H](O)CO)O5)O4)O3)[C@H]2O)[C@H](O)[C@H]1O)[C@H](O)/C=C/CCCCCCCCCCCCC
- H2O [water]: CHEBI:15377; formula H2O, charge 0; SMILES O
Right side:
- a ganglioside GQ1c (d18:1(4E)) [α-Neu5Ac-(2→3)-β-Gal-(1→3)-β-GalNAc-(1→4)-[α-Neu5Ac-(2→8)-α-Neu5Ac-(2→8)-α-Neu5Ac-(2→3)]-β-Gal-(1→4)-β-Glc-(1↔1')-Cer(4−)]: CHEBI:87791; formula C89H143N6O55R, charge -4; SMILES *C(=O)N[C@@H](CO[C@@H]1O[C@H](CO)[C@@H](O[C@@H]2O[C@H](CO)[C@H](O[C@@H]3O[C@H](CO)[C@H](O)[C@H](O[C@@H]4O[C@H](CO)[C@H](O)[C@H](O[C@]5(C(=O)[O-])C[C@H](O)[C@@H](NC(C)=O)[C@H]([C@H](O)[C@H](O)CO)O5)[C@H]4O)[C@H]3NC(C)=O)[C@H](O[C@]3(C(=O)[O-])C[C@H](O)[C@@H](NC(C)=O)[C@H]([C@H](O)[C@@H](CO)O[C@]4(C(=O)[O-])C[C@H](O)[C@@H](NC(C)=O)[C@H]([C@H](O)[C@@H](CO)O[C@]5(C(=O)[O-])C[C@H](O)[C@@H](NC(C)=O)[C@H]([C@H](O)[C@H](O)CO)O5)O4)O3)[C@H]2O)[C@H](O)[C@H]1O)[C@H](O)/C=C/CCCCCCCCCCCCC
- N-acetylneuraminate: CHEBI:35418; formula C11H18NO9, charge -1; SMILES CC(=O)N[C@H]1[C@H]([C@H](O)[C@H](O)CO)OC(O)(C(=O)[O-])C[C@@H]1O
Reaction SMILES (left to right): *C(=O)N[C@@H](CO[C@@H]1O[C@H](CO)[C@@H](O[C@@H]2O[C@H](CO)[C@H](O[C@@H]3O[C@H](CO)[C@H](O)[C@H](O[C@@H]4O[C@H](CO)[C@H](O)[C@H](O[C@]5(C(=O)[O-])C[C@H](O)[C@@H](NC(C)=O)[C@]([H])([C@H](O)[C@@H](CO)O[C@]6(C(=O)[O-])C[C@H](O)[C@@H](NC(C)=O)[C@]([H])([C@H](O)[C@H](O)CO)O6)O5)[C@H]4O)[C@H]3NC(C)=O)[C@H](O[C@]3(C(=O)[O-])C[C@H](O)[C@@H](NC(C)=O)[C@]([H])([C@H](O)[C@@H](CO)O[C@]4(C(=O)[O-])C[C@H](O)[C@@H](NC(C)=O)[C@]([H])([C@H](O)[C@@H](CO)O[C@]5(C(=O)[O-])C[C@H](O)[C@@H](NC(C)=O)[C@]([H])([C@H](O)[C@H](O)CO)O5)O4)O3)[C@H]2O)[C@H](O)[C@H]1O)[C@H](O)/C=C/CCCCCCCCCCCCC.[H]O[H]>>*C(=O)N[C@@H](CO[C@@H]1O[C@H](CO)[C@@H](O[C@@H]2O[C@H](CO)[C@H](O[C@@H]3O[C@H](CO)[C@H](O)[C@H](O[C@@H]4O[C@H](CO)[C@H](O)[C@H](O[C@]5(C(=O)[O-])C[C@H](O)[C@@H](NC(C)=O)[C@]([H])([C@H](O)[C@H](O)CO)O5)[C@H]4O)[C@H]3NC(C)=O)[C@H](O[C@]3(C(=O)[O-])C[C@H](O)[C@@H](NC(C)=O)[C@]([H])([C@H](O)[C@@H](CO)O[C@]4(C(=O)[O-])C[C@H](O)[C@@H](NC(C)=O)[C@]([H])([C@H](O)[C@@H](CO)O[C@]5(C(=O)[O-])C[C@H](O)[C@@H](NC(C)=O)[C@]([H])([C@H](O)[C@H](O)CO)O5)O4)O3)[C@H]2O)[C@H](O)[C@H]1O)[C@H](O)/C=C/CCCCCCCCCCCCC.[H][C@@]1([C@H](O)[C@H](O)CO)OC(O)(C(=O)[O-])C[C@H](O)[C@H]1NC(C)=O
Status: approved, chemically balanced.

These participants make up RHEA:48528: a ganglioside GP1c (d18:1(4E)) + H2O = a ganglioside GQ1c (d18:1(4E)) + N-acetylneuraminate
Specific form of: a ganglioside GP1c + H2O = a ganglioside GQ1c + N-acetylneuraminate (RHEA:48524)
